LCOR (ligand dependent nuclear receptor corepressor)
Homo sapiens, CollecTRI2

Regulator class: DNA-binding transcription factor
Content: signed links from curated resources and from text mining of abstracts (ExTRI2); counts in brackets are statements of an increase or a decrease

Activated targets (1):
- MUC1 (mucin 1, cell surface associated): ExTRI2; PMID 29463649

Repressed targets (7):
- CDH1 (cadherin 1): ExTRI2, TRRUST (0 up, 2 down); PMID 22277651
- CDKN1A (cyclin dependent kinase inhibitor 1A): ExTRI2, TRRUST (0 up, 3 down); PMID 22277651
- CEBPA (CCAAT enhancer binding protein alpha): ExTRI2 (0 up, 2 down); PMID 28972158
- CEBPB (CCAAT enhancer binding protein beta): ExTRI2 (0 up, 3 down); PMID 28972158
- MAP3K11 (mitogen-activated protein kinase kinase kinase 11): ExTRI2; PMID 28388540
- NGFR (nerve growth factor receptor): ExTRI2; PMID 16828166
- PPARG (peroxisome proliferator activated receptor gamma): ExTRI2 (2 up, 2 down); PMID 28972158, 21565892
